GCD7 (SGD:S000004282)
Organism: Saccharomyces cerevisiae S288C
Type: Gene Ontology causal activity model

Annotated activities:
- GCD7 has enzyme regulator activity [genetic interaction, mutant phenotype: PMID 8164676, PMID 8887689, PMID 9032257]
- GCD7 acts in cytoplasmic translational initiation [direct assay, genetic interaction, mutant phenotype, physical interaction: PMID 8164676, PMID 8506384, PMID 8887689, PMID 9032257]
- GCD7 has translation initiation factor activity; input GCD1 [physical interaction: PMID 8336705]
- GCD7 has translation initiation factor activity [genetic interaction: PMID 8336705]
- GCD7 has translation initiation factor activity; input GCD2 [physical interaction: PMID 8336705]
- GCD7 has translation initiation factor activity; input GCN3 [physical interaction: PMID 8336705]
Other statements:
- GCD7 (contributes to guanyl-nucleotide exchange factor activity (input GCD1)) [physical interaction: PMID 8336705]
- GCD7 (contributes to guanyl-nucleotide exchange factor activity (input GCD2)) [physical interaction: PMID 8336705]
- GCD7 (contributes to guanyl-nucleotide exchange factor activity (input GCN3)) [physical interaction: PMID 8336705]
- GCD7 (contributes to guanyl-nucleotide exchange factor activity) [direct assay: PMID 8506384]
- GCD7 (located in cytosol) [high throughput direct assay: PMID 26928762]
- GCD7 (located in mitochondrion) [high throughput direct assay: PMID 14576278]
- GCD7 (located in mitochondrion) [high throughput direct assay: PMID 16823961]
- GCD7 (part of eukaryotic translation initiation factor 2B complex) [direct assay: PMID 8336705]
- GCD7 (part of eukaryotic translation initiation factor 2B complex) [direct assay: PMID 8506384]
- GCD7 (part of eukaryotic translation initiation factor 2B complex) [genetic interaction: PMID 8336705]
- GCD7 (part of eukaryotic translation initiation factor 2B complex) [mutant phenotype: PMID 8441423]
- GCD7 (part of eukaryotic translation initiation factor 2B complex) [physical interaction: PMID 8336705]
- GCD7 (part of eukaryotic translation initiation factor 2B complex) [physical interaction: PMID 8506384]
- GCD7 (part of guanyl-nucleotide exchange factor complex) [direct assay: PMID 8506384]
- GCD7 (part of guanyl-nucleotide exchange factor complex) [physical interaction: PMID 8336705]